MetaCyc pathway: diphenylamine degradation

1 reaction in ModelSEED biochemistry, ordered through shared intermediates.

1. rxn21893 | diphenylamine dioxygenase | NADH + O2 + H+ + Diphenylamine => NAD + Catechol + Aniline

Classes: Aromatic Compound Degradation; Degradation/Utilization/Assimilation